Source: MetaCyc pathway diagram

Processes:
1. D-glucopyranose + ATP => H+ + ADP + D-glucopyranose 6-phosphate
   catalysed by: hexokinase; fructokinase / hexokinase; hK I [membrane]; hexokinase-3 [membrane]; Glk (inhibited by phosphoenolpyruvate, D-glucosamine); Glk (needs or is activated by Mn2+, Co2+) (inhibited by ADP, β-D-glucose 6-phosphate); Glk (needs or is activated by Mn2+, Mg2+, Co2+); glucokinase; GlcK; hexokinase-2 [mitochondrial outer membrane]; GLK; glucokinase (inhibited by β-D-glucose 6-phosphate, ADP); hexokinase [chloroplast stroma]
2. D-glucopyranose 6-phosphate <=> F6P
   catalysed by: PgiA (inhibited by β-D-fructofuranose 1-phosphate, α-D-mannopyranose 6-phosphate, β-D-fructose 1,6-bisphosphate); PHI [amyloplast] (inhibited by D-ribose 5-phosphate [amyloplast], Ni2+ [amyloplast], D-gluconate 6-phosphate [amyloplast], Cd2+ [amyloplast], Hg2+ [amyloplast], D-ribulose 5-phosphate [amyloplast], Sr2+ [amyloplast], Zn2+ [amyloplast]); glucose-6-phosphate isomerase; FruI; SA-36; Pgi; plastidic phosphoglucose isomerase [plastid]; Pgi (inhibited by D-gluconate 6-phosphate); cytosolic glucose-6-phosphate isomerase [cytoplasm]; Pgi (inhibited by phosphoenolpyruvate, D-gluconate 6-phosphate)
3. ATP + F6P => ADP + H+ + β-D-fructose 1,6-bisphosphate
   catalysed by: PFK II (inhibited by 2-phosphoglycolate, ADP, phosphoenolpyruvate, 13-DPG); PfkA; PfkB (needs or is activated by Mg2+) (inhibited by phosphate, β-D-fructose 1,6-bisphosphate, K+, ATP); chloroplastic 6-phosphofructokinase [chloroplast] (inhibited by phosphoenolpyruvate [chloroplast], 2-phosphoglycolate [chloroplast], 2-phospho-D-glycerate [chloroplast], 3-phospho-D-glycerate [chloroplast], ATP [chloroplast]); PFK-A; cytosolic 6-phosphofructokinase (inhibited by ATP); PfkA (needs or is activated by GDP, F6P, ADP, Mg2+) (inhibited by phosphoenolpyruvate); PFK-C; PFK-B; 6-phosphofructokinase (needs or is activated by F6P [leucoplast], citrate [leucoplast]) (inhibited by sodium sulfate [leucoplast], 2-phospho-D-glycerate [leucoplast], phosphoenolpyruvate [leucoplast], ATP [leucoplast], 3-phospho-D-glycerate [leucoplast], ADP [leucoplast]); PSK I [plastid] (needs or is activated by phosphate [plastid]) (inhibited by 2-phospho-D-glycerate [plastid], ADP [plastid], 13-DPG [plastid], phosphoenolpyruvate [plastid], 2-phosphoglycolate [plastid])
4. β-D-fructose 1,6-bisphosphate <=> D-glyceraldehyde 3-phosphate + DHAP
   catalysed by: FbaA (needs or is activated by Zn2+, K+, ammonium) (inhibited by Ni2+, EDTA); cytosolic fructose-1,6-biphosphate aldolase (needs or is activated by D-ribose 5-phosphate) (inhibited by phosphoenolpyruvate, L-dehydro-ascorbate, D-gluconate 6-phosphate); FbaA; cytosolic fructose-bisphosphate aldolase; Fba; chloroplastic fructose-bisphosphate aldolase [chloroplast]; Fba (inhibited by EDTA); FbaB (needs or is activated by citrate) (inhibited by borohydride); fructose-bisphosphate aldolase C; fructose-bisphosphate aldolase; Fba (needs or is activated by citrate); 6-deoxy-5-ketofructose 1-phosphate synthase; fructose-bisphosphate aldolase B; FbaB; fructose-1,6-phosphate aldolase (inhibited by DHAP); cytosolic fructose-1,6-bisphosphate aldolase (inhibited by ATP, AMP, D-ribose 5-phosphate, ADP); fructose-bisphosphate aldolase A; fructose-1,6-biphosphate aldolase; D-fructose 1,6-bisphosphate aldolase
5. DHAP <=> D-glyceraldehyde 3-phosphate
   catalysed by: TpiA; cTPI (inhibited by iodoacetate, copper sulfate, 2-phosphoglycolate, arsenate, p-hydroxymercuribenzoate); TIM; At3g55440 (inhibited by GSSG); cytosolic triose phosphate isomerase (inhibited by F6P, 3-phospho-D-glycerate, 2-phospho-D-glycerate, α-D-glucopyranose 1-phosphate, β-D-glucose 6-phosphate, 2,3-diphospho-D-glycerate, 2-phosphoglycolate, ATP, phosphoenolpyruvate, chloroacetol-phosphate, succinate, citrate, β-D-fructose 1,6-bisphosphate); cpTPI [chloroplast] (inhibited by arsenate [chloroplast], p-hydroxymercuribenzoate [chloroplast], 2-phospho-D-glycerate [chloroplast], copper sulfate [chloroplast], iodoacetate [chloroplast]); TpiA (inhibited by 2-phosphoglycolate); Pgk
6. NAD+ + phosphate + D-glyceraldehyde 3-phosphate <=> 13-DPG + NADH + H+
   catalysed by: NAD-dependent glyceraldehyde-3-phosphate dehydrogenase [chloroplast]; Gap; GAPDH; testis-specific glyceraldehyde-3-phosphate dehydrogenase; GapC (inhibited by cyclic-AMP, NADH, phosphoenolpyruvate, ATP, ADP, β-D-fructose 1,6-bisphosphate, AMP); glyceraldehyde 3-phosphate dehydrogenase (inhibited by Cu2+, p-chloromercuribenzoate, Hg2+, iodoacetamide); glyceraldehyde 3-phosphate dehydrogenase; GapA (needs or is activated by arsenate) (inhibited by iodoacetate); GAPDH (inhibited by 2,3-diphospho-D-glycerate, NADH); glyceraldehyde-3-phosphate dehydrogenase; GapA; Gap (inhibited by D-glyceraldehyde 3-phosphate, L-glyceraldehyde 3-phosphate, arsenate)
7. 13-DPG + ADP <=> 3-phospho-D-glycerate + ATP
   catalysed by: Pgk; cytosolic 3-phosphoglycerate kinase (inhibited by ATP); phosphoglycerate kinase 2; PRP 2; plastidic 3-phosphoglycerate kinase [chloroplast] (inhibited by ATP [chloroplast]); phosphoglycerate kinase
8. 3-phospho-D-glycerate <=> 2-phospho-D-glycerate
   catalysed by: 2,3-bisphosphoglycerate-dependent phosphoglycerate mutase; PGAM-B; ApgM; BPGM; PGAM (needs or is activated by 2,3-diphospho-D-glycerate) (inhibited by 2-phospho-D-glycerate); GpmA (needs or is activated by 2,3-diphospho-D-glycerate) (inhibited by K+, vanadate, phosphate); YKL152C; PGAM-M
9. 2-phospho-D-glycerate <=> phosphoenolpyruvate + H2O
   catalysed by: NSE; Eno; Eno (needs or is activated by Mg2+) (inhibited by phosphate, fluoride); Eno (needs or is activated by Mg2+) (inhibited by fluoride, acidulated phosphate fluoride); Hev b9; Eno (needs or is activated by Mn2+, Mg2+) (inhibited by citrate, D-threo-isocitrate); MSE; MBP-1; enolase; LOS2 [cytoplasm]; Eno (needs or is activated by Mg2+) (inhibited by fluoride); cytosolic enolase (needs or is activated by Mg2+) (inhibited by Ca2+, fluoride, diphosphate, Ni2+, 2-phosphoglycolate); plastidic enolase [chloroplast] (needs or is activated by Mg2+ [chloroplast]) (inhibited by fluoride [chloroplast], 2-phosphoglycolate [chloroplast], diphosphate [chloroplast], Ni2+ [chloroplast], Ca2+ [chloroplast])
10. H+ + ADP + phosphoenolpyruvate <=> pyruvate + ATP
   catalysed by: PykF (needs or is activated by Ca2+, β-D-fructose 1,6-bisphosphate, Mg2+, K+) (inhibited by succinyl-CoA, Ca2+, GTP, ATP); cytosolic pyruvate kinase (needs or is activated by asp, Mg2+, K+) (inhibited by glu, oxalate, quercetin, rutin); pyruvate kinase (needs or is activated by β-D-fructose 1,6-bisphosphate, Mn2+, Mg2+, glucose-1,6-bisphosphate, cyclic-AMP) (inhibited by ATP, ADP, ala, Ca2+); Pyk; plastidic pyruvate kinase (needs or is activated by asp [leucoplast], AMP [leucoplast], GDP [leucoplast], CMP [leucoplast], UDP [leucoplast], trp [leucoplast], phosphate [leucoplast], K+ [leucoplast], Mg2+ [leucoplast], 3-phospho-D-glycerate [leucoplast], GMP [leucoplast]) (inhibited by citrate [leucoplast], Ca2+ [leucoplast], Ni2+ [leucoplast], fumarate [leucoplast], ATP [leucoplast], oxalate [leucoplast]); pyruvate kinase; PykA (needs or is activated by Mg2+, K+, D-glucose 6-phosphate, D-ribose 5-phosphate, AMP) (inhibited by phosphate); plastidic pyruvate kinase (pyruvate kinase β subunit, pyruvate kinase α subunit) (needs or is activated by D-gluconate 6-phosphate [plastid], K+ [plastid], Mg2+ [plastid]) (inhibited by citrate [plastid], 2-oxoglutarate [plastid], oxalate [plastid]); pyruvate kinase R/L; CTHBP; Pyk (needs or is activated by Mn2+, Co2+, Mg2+, phosphoenolpyruvate); cytosolic pyruvate kinase (needs or is activated by Mg2+, K+) (inhibited by glu, β-D-fructose 1,6-bisphosphate, ATP); Pyk (needs or is activated by β-D-fructose 1,6-bisphosphate, Mg2+); PykF (needs or is activated by β-D-fructose 1,6-bisphosphate, Mg2+, Mn2+, ammonium, K+) (inhibited by phosphate)
11. H+ + pyruvate + NADH <=> NAD+ + (S)-lactate
   catalysed by: lactate dehydrogenase / imidazole-lactate dehydrogenase; Ldh (needs or is activated by β-D-fructose 1,6-bisphosphate) (inhibited by Cd2+, Zn2+, Co2+, Mn2+); Ldh (needs or is activated by β-D-fructose 1,6-bisphosphate, NAD+) (inhibited by ADP, D-gluconate 6-phosphate, ATP, DHAP); L-lactate dehydrogenase (needs or is activated by β-D-fructose 1,6-bisphosphate); Ldh (needs or is activated by β-D-fructose 1,6-bisphosphate) (inhibited by oxamate); L-lactate dehydrogenase (needs or is activated by 3-phospho-D-glycerate, glycerol 2-phosphate) (inhibited by phosphoenolpyruvate, ADP, oxalate, GTP, NAD+, ATP, UTP); Ldh

This is the pathway homolactic fermentation

Identifier: ANAEROFRUCAT-PWY
